Curated chemical-gene interactions, Comparative Toxicogenomics Database
Organism: Homo sapiens

The compound results in increased expression of protein:
- NFE2L2 (PMID 19427879)

Compound: dinitrobenzenesulfonic acid (MeSH C007488)
